# pyruvate dehydrogenase (NADP+)
KEGG ortholog K21682
Symbol: PNO
EC: 1.2.1.51

[Reactions catalysed]
- NADPH + 2 Aquacob(III)alamin <=> NADP+ + 2 Cob(II)alamin + 2 H2O + H+ (R00107)

[Pathways]
- Pyruvate metabolism (map00620)
- Metabolic pathways (map01100)
- Microbial metabolism in diverse environments (map01120)
- Carbon metabolism (map01200)
- 2-Oxocarboxylic acid metabolism (map01210)

[Modules]
- Pyruvate oxidation, pyruvate => acetyl-CoA (M00307)

[Functional classification]
- KEGG Orthology (KO) > Not Included in Pathway or Brite > Unclassified: metabolism > Enzymes with EC numbers
- Enzymes > 1. Oxidoreductases > 1.2  Acting on the aldehyde or oxo group of donors > 1.2.1  With NAD+ or NADP+ as acceptor > 1.2.1.51  pyruvate dehydrogenase (NADP+)

[Cross-references]
- GO: 0050243

[References]
- Nakazawa M et al. The origin of pyruvate: NADP+ oxidoreductase in mitochondria of Euglena gracilis. FEBS Lett 479:155-6 (2000) doi:10.1016/S0014-5793(00)01882-2
